Reaction: hexanoyl-[acyl-carrier protein]:malonyl-[acyl-carrier-protein] C-acyltransferase (decarboxylating)
KEGG reaction R04957

Equation:
Hexanoyl-[acp] + Malonyl-[acyl-carrier protein] <=> 3-Oxooctanoyl-[acp] + CO2 + Acyl-carrier protein

Compounds:
- CO2 (C00011, CO2)
- Acyl-carrier protein (C00229, HSR)
- Malonyl-[acyl-carrier protein] (C01209, C3H3O3SR)
- Hexanoyl-[acp] (C05749, C6H11OSR)
- 3-Oxooctanoyl-[acp] (C05750, C8H13O2SR)

Substrate-product pairs:
- Acyl-carrier protein / Hexanoyl-[acp] (RC00039)
- Hexanoyl-[acp] / 3-Oxooctanoyl-[acp] (RC02728)
- Malonyl-[acyl-carrier protein] / 3-Oxooctanoyl-[acp] (RC02888)

Pathways:
- Fatty acid biosynthesis (map00061)
- Metabolic pathways (map01100)
- Fatty acid metabolism (map01212)

Modules:
- Fatty acid biosynthesis, elongation (M00083)

Enzymes:
- beta-ketoacyl-[acyl-carrier-protein] synthase II (EC 2.3.1.179)
- beta-ketoacyl-[acyl-carrier-protein] synthase I (EC 2.3.1.41)
- fatty-acid synthase system (EC 2.3.1.85)
- fatty-acyl-CoA synthase system (EC 2.3.1.86)
- (EC 2.3.1.-)

Orthologs:
- 3-oxoacyl-[acyl-carrier-protein] synthase I (fabB, K00647): E. coli fabB
- fatty acid synthase, animal type (FASN, K00665): human FASN
- fatty acid synthase subunit alpha, fungi type (FAS2, K00667): budding yeast FAS2
- 3-oxoacyl-[acyl-carrier-protein] synthase II (fabF, OXSM, K09458): human OXSM; budding yeast CEM1; Arabidopsis FAB1, AT2G04540, KASI; E. coli fabF
- fatty acid synthase, bacteria type (fas, K11533)

Cross-references:
- RHEA: 41839
